Curated chemical-gene interactions, Comparative Toxicogenomics Database (part 1 of 6)
Organism: Ovis aries

Interactions in context:
- [[the compound co-treated with Pantothenic Acid co-treated with INS protein co-treated with Dexamethasone co-treated with 1-Methyl-3-isobutylxanthine co-treated with Rosiglitazone] results in increased susceptibility to bisphenol A] which results in decreased expression of AAK1 mRNA (PMID 35504463)
- [[the compound co-treated with Pantothenic Acid co-treated with INS protein co-treated with Dexamethasone co-treated with 1-Methyl-3-isobutylxanthine co-treated with Rosiglitazone] results in increased susceptibility to bisphenol A] which results in decreased expression of ABCA3 mRNA (PMID 35504463)
- [[the compound co-treated with Pantothenic Acid co-treated with INS protein co-treated with Dexamethasone co-treated with 1-Methyl-3-isobutylxanthine co-treated with Rosiglitazone] results in increased susceptibility to bisphenol A] which results in increased expression of ABCA9 mRNA (PMID 35504463)
- [[the compound co-treated with Pantothenic Acid co-treated with INS protein co-treated with Dexamethasone co-treated with 1-Methyl-3-isobutylxanthine co-treated with Rosiglitazone] results in increased susceptibility to bisphenol A] which results in decreased expression of ABCC3 mRNA (PMID 35504463)
- [[the compound co-treated with Pantothenic Acid co-treated with INS protein co-treated with Dexamethasone co-treated with 1-Methyl-3-isobutylxanthine co-treated with Rosiglitazone] results in increased susceptibility to bisphenol A] which results in decreased expression of ABHD2 mRNA (PMID 35504463)
- [[the compound co-treated with Pantothenic Acid co-treated with INS protein co-treated with Dexamethasone co-treated with 1-Methyl-3-isobutylxanthine co-treated with Rosiglitazone] results in increased susceptibility to bisphenol A] which results in decreased expression of ABL2 mRNA (PMID 35504463)
- [[the compound co-treated with Pantothenic Acid co-treated with INS protein co-treated with Dexamethasone co-treated with 1-Methyl-3-isobutylxanthine co-treated with Rosiglitazone] results in increased susceptibility to bisphenol A] which results in decreased expression of ABLIM1 mRNA (PMID 35504463)
- [[the compound co-treated with Pantothenic Acid co-treated with INS protein co-treated with Dexamethasone co-treated with 1-Methyl-3-isobutylxanthine co-treated with Rosiglitazone] results in increased susceptibility to bisphenol A] which results in decreased expression of ABLIM3 mRNA (PMID 35504463)
- [[the compound co-treated with Pantothenic Acid co-treated with INS protein co-treated with Dexamethasone co-treated with 1-Methyl-3-isobutylxanthine co-treated with Rosiglitazone] results in increased susceptibility to bisphenol A] which results in decreased expression of ACP2 mRNA (PMID 35504463)
- [[the compound co-treated with Pantothenic Acid co-treated with INS protein co-treated with Dexamethasone co-treated with 1-Methyl-3-isobutylxanthine co-treated with Rosiglitazone] results in increased susceptibility to bisphenol A] which results in decreased expression of ACSM3 mRNA (PMID 35504463)
- [[the compound co-treated with Pantothenic Acid co-treated with INS protein co-treated with Dexamethasone co-treated with 1-Methyl-3-isobutylxanthine co-treated with Rosiglitazone] results in increased susceptibility to bisphenol A] which results in decreased expression of ACVR2B mRNA (PMID 35504463)
- [[the compound co-treated with Pantothenic Acid co-treated with INS protein co-treated with Dexamethasone co-treated with 1-Methyl-3-isobutylxanthine co-treated with Rosiglitazone] results in increased susceptibility to bisphenol A] which results in decreased expression of ADAM18 mRNA (PMID 35504463)
- [[the compound co-treated with Pantothenic Acid co-treated with INS protein co-treated with Dexamethasone co-treated with 1-Methyl-3-isobutylxanthine co-treated with Rosiglitazone] results in increased susceptibility to bisphenol A] which results in decreased expression of ADAMTS12 mRNA (PMID 35504463)
- [[the compound co-treated with Pantothenic Acid co-treated with INS protein co-treated with Dexamethasone co-treated with 1-Methyl-3-isobutylxanthine co-treated with Rosiglitazone] results in increased susceptibility to bisphenol A] which results in decreased expression of ADAMTS9 mRNA (PMID 35504463)
- [[the compound co-treated with Pantothenic Acid co-treated with INS protein co-treated with Dexamethasone co-treated with 1-Methyl-3-isobutylxanthine co-treated with Rosiglitazone] results in increased susceptibility to bisphenol A] which results in decreased expression of ADGRL1 mRNA (PMID 35504463)
- [[the compound co-treated with Pantothenic Acid co-treated with INS protein co-treated with Dexamethasone co-treated with 1-Methyl-3-isobutylxanthine co-treated with Rosiglitazone] results in increased susceptibility to bisphenol A] which results in decreased expression of ADGRL2 mRNA (PMID 35504463)
- [[the compound co-treated with Pantothenic Acid co-treated with INS protein co-treated with Dexamethasone co-treated with 1-Methyl-3-isobutylxanthine co-treated with Rosiglitazone] results in increased susceptibility to bisphenol A] which results in decreased expression of ADGRV1 mRNA (PMID 35504463)
- [[the compound co-treated with Pantothenic Acid co-treated with INS protein co-treated with Dexamethasone co-treated with 1-Methyl-3-isobutylxanthine co-treated with Rosiglitazone] results in increased susceptibility to bisphenol A] which results in increased expression of ADIG mRNA (PMID 35504463)
- [[the compound co-treated with Pantothenic Acid co-treated with INS protein co-treated with Dexamethasone co-treated with 1-Methyl-3-isobutylxanthine co-treated with Rosiglitazone] results in increased susceptibility to bisphenol A] which results in decreased expression of ADIRF mRNA (PMID 35504463)
- [[the compound co-treated with Pantothenic Acid co-treated with INS protein co-treated with Dexamethasone co-treated with 1-Methyl-3-isobutylxanthine co-treated with Rosiglitazone] results in increased susceptibility to bisphenol A] which results in decreased expression of ADPRH mRNA (PMID 35504463)
- [[the compound co-treated with Pantothenic Acid co-treated with INS protein co-treated with Dexamethasone co-treated with 1-Methyl-3-isobutylxanthine co-treated with Rosiglitazone] results in increased susceptibility to bisphenol A] which results in decreased expression of ADRA1A mRNA (PMID 35504463)
- [[the compound co-treated with Pantothenic Acid co-treated with INS protein co-treated with Dexamethasone co-treated with 1-Methyl-3-isobutylxanthine co-treated with Rosiglitazone] results in increased susceptibility to bisphenol A] which results in decreased expression of AFDN mRNA (PMID 35504463)
- [[the compound co-treated with Pantothenic Acid co-treated with INS protein co-treated with Dexamethasone co-treated with 1-Methyl-3-isobutylxanthine co-treated with Rosiglitazone] results in increased susceptibility to bisphenol A] which results in decreased expression of AFF2 mRNA (PMID 35504463)
- [[the compound co-treated with Pantothenic Acid co-treated with INS protein co-treated with Dexamethasone co-treated with 1-Methyl-3-isobutylxanthine co-treated with Rosiglitazone] results in increased susceptibility to bisphenol A] which results in decreased expression of AFP mRNA (PMID 35504463)
- [[the compound co-treated with Pantothenic Acid co-treated with INS protein co-treated with Dexamethasone co-treated with 1-Methyl-3-isobutylxanthine co-treated with Rosiglitazone] results in increased susceptibility to bisphenol A] which results in decreased expression of AGO3 mRNA (PMID 35504463)
- [[the compound co-treated with Pantothenic Acid co-treated with INS protein co-treated with Dexamethasone co-treated with 1-Methyl-3-isobutylxanthine co-treated with Rosiglitazone] results in increased susceptibility to bisphenol A] which results in decreased expression of AGO4 mRNA (PMID 35504463)
- [[the compound co-treated with Pantothenic Acid co-treated with INS protein co-treated with Dexamethasone co-treated with 1-Methyl-3-isobutylxanthine co-treated with Rosiglitazone] results in increased susceptibility to bisphenol A] which results in increased expression of AGPAT2 mRNA (PMID 35504463)
- [[the compound co-treated with Pantothenic Acid co-treated with INS protein co-treated with Dexamethasone co-treated with 1-Methyl-3-isobutylxanthine co-treated with Rosiglitazone] results in increased susceptibility to bisphenol A] which results in increased expression of AGTR2 mRNA (PMID 35504463)
- [[the compound co-treated with Pantothenic Acid co-treated with INS protein co-treated with Dexamethasone co-treated with 1-Methyl-3-isobutylxanthine co-treated with Rosiglitazone] results in increased susceptibility to bisphenol A] which results in decreased expression of AKAP12 mRNA (PMID 35504463)
- [[the compound co-treated with Pantothenic Acid co-treated with INS protein co-treated with Dexamethasone co-treated with 1-Methyl-3-isobutylxanthine co-treated with Rosiglitazone] results in increased susceptibility to bisphenol A] which results in decreased expression of AKT3 mRNA (PMID 35504463)
- [[the compound co-treated with Pantothenic Acid co-treated with INS protein co-treated with Dexamethasone co-treated with 1-Methyl-3-isobutylxanthine co-treated with Rosiglitazone] results in increased susceptibility to bisphenol A] which results in decreased expression of AMIGO2 mRNA (PMID 35504463)
- [[the compound co-treated with Pantothenic Acid co-treated with INS protein co-treated with Dexamethasone co-treated with 1-Methyl-3-isobutylxanthine co-treated with Rosiglitazone] results in increased susceptibility to bisphenol A] which results in decreased expression of ANK3 mRNA (PMID 35504463)
- [[the compound co-treated with Pantothenic Acid co-treated with INS protein co-treated with Dexamethasone co-treated with 1-Methyl-3-isobutylxanthine co-treated with Rosiglitazone] results in increased susceptibility to bisphenol A] which results in decreased expression of ANKRD12 mRNA (PMID 35504463)
- [[the compound co-treated with Pantothenic Acid co-treated with INS protein co-treated with Dexamethasone co-treated with 1-Methyl-3-isobutylxanthine co-treated with Rosiglitazone] results in increased susceptibility to bisphenol A] which results in decreased expression of ANKRD29 mRNA (PMID 35504463)
- [[the compound co-treated with Pantothenic Acid co-treated with INS protein co-treated with Dexamethasone co-treated with 1-Methyl-3-isobutylxanthine co-treated with Rosiglitazone] results in increased susceptibility to bisphenol A] which results in decreased expression of ANKRD44 mRNA (PMID 35504463)
- [[the compound co-treated with Pantothenic Acid co-treated with INS protein co-treated with Dexamethasone co-treated with 1-Methyl-3-isobutylxanthine co-treated with Rosiglitazone] results in increased susceptibility to bisphenol A] which results in decreased expression of ANKS4B mRNA (PMID 35504463)
- [[the compound co-treated with Pantothenic Acid co-treated with INS protein co-treated with Dexamethasone co-treated with 1-Methyl-3-isobutylxanthine co-treated with Rosiglitazone] results in increased susceptibility to bisphenol A] which results in decreased expression of APOA1 mRNA (PMID 35504463)
- [[the compound co-treated with Pantothenic Acid co-treated with INS protein co-treated with Dexamethasone co-treated with 1-Methyl-3-isobutylxanthine co-treated with Rosiglitazone] results in increased susceptibility to bisphenol A] which results in decreased expression of ARHGAP23 mRNA (PMID 35504463)
- [[the compound co-treated with Pantothenic Acid co-treated with INS protein co-treated with Dexamethasone co-treated with 1-Methyl-3-isobutylxanthine co-treated with Rosiglitazone] results in increased susceptibility to bisphenol A] which results in decreased expression of ARHGAP42 mRNA (PMID 35504463)
- [[the compound co-treated with Pantothenic Acid co-treated with INS protein co-treated with Dexamethasone co-treated with 1-Methyl-3-isobutylxanthine co-treated with Rosiglitazone] results in increased susceptibility to bisphenol A] which results in decreased expression of ARL4C mRNA (PMID 35504463)
- [[the compound co-treated with Pantothenic Acid co-treated with INS protein co-treated with Dexamethasone co-treated with 1-Methyl-3-isobutylxanthine co-treated with Rosiglitazone] results in increased susceptibility to bisphenol A] which results in decreased expression of ARRB1 mRNA (PMID 35504463)
- [[the compound co-treated with Pantothenic Acid co-treated with INS protein co-treated with Dexamethasone co-treated with 1-Methyl-3-isobutylxanthine co-treated with Rosiglitazone] results in increased susceptibility to bisphenol A] which results in decreased expression of ARRDC2 mRNA (PMID 35504463)
- [[the compound co-treated with Pantothenic Acid co-treated with INS protein co-treated with Dexamethasone co-treated with 1-Methyl-3-isobutylxanthine co-treated with Rosiglitazone] results in increased susceptibility to bisphenol A] which results in decreased expression of ASXL2 mRNA (PMID 35504463)
- [[the compound co-treated with Pantothenic Acid co-treated with INS protein co-treated with Dexamethasone co-treated with 1-Methyl-3-isobutylxanthine co-treated with Rosiglitazone] results in increased susceptibility to bisphenol A] which results in decreased expression of ASXL3 mRNA (PMID 35504463)
- [[the compound co-treated with Pantothenic Acid co-treated with INS protein co-treated with Dexamethasone co-treated with 1-Methyl-3-isobutylxanthine co-treated with Rosiglitazone] results in increased susceptibility to bisphenol A] which results in decreased expression of ATF7IP2 mRNA (PMID 35504463)
- [[the compound co-treated with Pantothenic Acid co-treated with INS protein co-treated with Dexamethasone co-treated with 1-Methyl-3-isobutylxanthine co-treated with Rosiglitazone] results in increased susceptibility to bisphenol A] which results in decreased expression of ATP10A mRNA (PMID 35504463)
- [[the compound co-treated with Pantothenic Acid co-treated with INS protein co-treated with Dexamethasone co-treated with 1-Methyl-3-isobutylxanthine co-treated with Rosiglitazone] results in increased susceptibility to bisphenol A] which results in decreased expression of ATP11A mRNA (PMID 35504463)
- [[the compound co-treated with Pantothenic Acid co-treated with INS protein co-treated with Dexamethasone co-treated with 1-Methyl-3-isobutylxanthine co-treated with Rosiglitazone] results in increased susceptibility to bisphenol A] which results in decreased expression of ATP12A mRNA (PMID 35504463)
- [[the compound co-treated with Pantothenic Acid co-treated with INS protein co-treated with Dexamethasone co-treated with 1-Methyl-3-isobutylxanthine co-treated with Rosiglitazone] results in increased susceptibility to bisphenol A] which results in decreased expression of ATP8B1 mRNA (PMID 35504463)
- [[the compound co-treated with Pantothenic Acid co-treated with INS protein co-treated with Dexamethasone co-treated with 1-Methyl-3-isobutylxanthine co-treated with Rosiglitazone] results in increased susceptibility to bisphenol A] which results in decreased expression of ATRNL1 mRNA (PMID 35504463)
- [[the compound co-treated with Pantothenic Acid co-treated with INS protein co-treated with Dexamethasone co-treated with 1-Methyl-3-isobutylxanthine co-treated with Rosiglitazone] results in increased susceptibility to bisphenol A] which results in decreased expression of ATXN1 mRNA (PMID 35504463)
- [[the compound co-treated with Pantothenic Acid co-treated with INS protein co-treated with Dexamethasone co-treated with 1-Methyl-3-isobutylxanthine co-treated with Rosiglitazone] results in increased susceptibility to bisphenol A] which results in increased expression of AVPI1 mRNA (PMID 35504463)
- [[the compound co-treated with Pantothenic Acid co-treated with INS protein co-treated with Dexamethasone co-treated with 1-Methyl-3-isobutylxanthine co-treated with Rosiglitazone] results in increased susceptibility to bisphenol A] which results in decreased expression of B3GNT5 mRNA (PMID 35504463)
- [[the compound co-treated with Pantothenic Acid co-treated with INS protein co-treated with Dexamethasone co-treated with 1-Methyl-3-isobutylxanthine co-treated with Rosiglitazone] results in increased susceptibility to bisphenol A] which results in decreased expression of BBX mRNA (PMID 35504463)
- [[the compound co-treated with Pantothenic Acid co-treated with INS protein co-treated with Dexamethasone co-treated with 1-Methyl-3-isobutylxanthine co-treated with Rosiglitazone] results in increased susceptibility to bisphenol A] which results in decreased expression of BCAT1 mRNA (PMID 35504463)
- [[the compound co-treated with Pantothenic Acid co-treated with INS protein co-treated with Dexamethasone co-treated with 1-Methyl-3-isobutylxanthine co-treated with Rosiglitazone] results in increased susceptibility to bisphenol A] which results in decreased expression of BCL7A mRNA (PMID 35504463)
- [[the compound co-treated with Pantothenic Acid co-treated with INS protein co-treated with Dexamethasone co-treated with 1-Methyl-3-isobutylxanthine co-treated with Rosiglitazone] results in increased susceptibility to bisphenol A] which results in decreased expression of BEND7 mRNA (PMID 35504463)
- [[the compound co-treated with Pantothenic Acid co-treated with INS protein co-treated with Dexamethasone co-treated with 1-Methyl-3-isobutylxanthine co-treated with Rosiglitazone] results in increased susceptibility to bisphenol A] which results in decreased expression of BHLHE40 mRNA (PMID 35504463)
- [[the compound co-treated with Pantothenic Acid co-treated with INS protein co-treated with Dexamethasone co-treated with 1-Methyl-3-isobutylxanthine co-treated with Rosiglitazone] results in increased susceptibility to bisphenol A] which results in decreased expression of BICD1 mRNA (PMID 35504463)
- [[the compound co-treated with Pantothenic Acid co-treated with INS protein co-treated with Dexamethasone co-treated with 1-Methyl-3-isobutylxanthine co-treated with Rosiglitazone] results in increased susceptibility to bisphenol A] which results in decreased expression of BMPR2 mRNA (PMID 35504463)
- [[the compound co-treated with Pantothenic Acid co-treated with INS protein co-treated with Dexamethasone co-treated with 1-Methyl-3-isobutylxanthine co-treated with Rosiglitazone] results in increased susceptibility to bisphenol A] which results in decreased expression of BNC2 mRNA (PMID 35504463)
- [[the compound co-treated with Pantothenic Acid co-treated with INS protein co-treated with Dexamethasone co-treated with 1-Methyl-3-isobutylxanthine co-treated with Rosiglitazone] results in increased susceptibility to bisphenol A] which results in decreased expression of BNIP3 mRNA (PMID 35504463)
- [[the compound co-treated with Pantothenic Acid co-treated with INS protein co-treated with Dexamethasone co-treated with 1-Methyl-3-isobutylxanthine co-treated with Rosiglitazone] results in increased susceptibility to bisphenol A] which results in decreased expression of BRAF mRNA (PMID 35504463)
- [[the compound co-treated with Pantothenic Acid co-treated with INS protein co-treated with Dexamethasone co-treated with 1-Methyl-3-isobutylxanthine co-treated with Rosiglitazone] results in increased susceptibility to bisphenol A] which results in decreased expression of BTBD3 mRNA (PMID 35504463)
- [[the compound co-treated with Pantothenic Acid co-treated with INS protein co-treated with Dexamethasone co-treated with 1-Methyl-3-isobutylxanthine co-treated with Rosiglitazone] results in increased susceptibility to bisphenol A] which results in decreased expression of C15H11ORF42 mRNA (PMID 35504463)
- [[the compound co-treated with Pantothenic Acid co-treated with INS protein co-treated with Dexamethasone co-treated with 1-Methyl-3-isobutylxanthine co-treated with Rosiglitazone] results in increased susceptibility to bisphenol A] which results in decreased expression of C1H21ORF91 mRNA (PMID 35504463)
- [[the compound co-treated with Pantothenic Acid co-treated with INS protein co-treated with Dexamethasone co-treated with 1-Methyl-3-isobutylxanthine co-treated with Rosiglitazone] results in increased susceptibility to bisphenol A] which results in decreased expression of CADM2 mRNA (PMID 35504463)
- [[the compound co-treated with Pantothenic Acid co-treated with INS protein co-treated with Dexamethasone co-treated with 1-Methyl-3-isobutylxanthine co-treated with Rosiglitazone] results in increased susceptibility to bisphenol A] which results in decreased expression of CAMTA1 mRNA (PMID 35504463)
- [[the compound co-treated with Pantothenic Acid co-treated with INS protein co-treated with Dexamethasone co-treated with 1-Methyl-3-isobutylxanthine co-treated with Rosiglitazone] results in increased susceptibility to bisphenol A] which results in decreased expression of CARD11 mRNA (PMID 35504463)
- [[the compound co-treated with Pantothenic Acid co-treated with INS protein co-treated with Dexamethasone co-treated with 1-Methyl-3-isobutylxanthine co-treated with Rosiglitazone] results in increased susceptibility to bisphenol A] which results in increased expression of CAV1 mRNA (PMID 35504463)
- [[the compound co-treated with Pantothenic Acid co-treated with INS protein co-treated with Dexamethasone co-treated with 1-Methyl-3-isobutylxanthine co-treated with Rosiglitazone] results in increased susceptibility to bisphenol A] which results in increased expression of CAV2 mRNA (PMID 35504463)
- [[the compound co-treated with Pantothenic Acid co-treated with INS protein co-treated with Dexamethasone co-treated with 1-Methyl-3-isobutylxanthine co-treated with Rosiglitazone] results in increased susceptibility to bisphenol A] which results in increased expression of CAVIN2 mRNA (PMID 35504463)
- [[the compound co-treated with Pantothenic Acid co-treated with INS protein co-treated with Dexamethasone co-treated with 1-Methyl-3-isobutylxanthine co-treated with Rosiglitazone] results in increased susceptibility to bisphenol A] which results in decreased expression of CBL mRNA (PMID 35504463)
- [[the compound co-treated with Pantothenic Acid co-treated with INS protein co-treated with Dexamethasone co-treated with 1-Methyl-3-isobutylxanthine co-treated with Rosiglitazone] results in increased susceptibility to bisphenol A] which results in decreased expression of CBLN2 mRNA (PMID 35504463)
- [[the compound co-treated with Pantothenic Acid co-treated with INS protein co-treated with Dexamethasone co-treated with 1-Methyl-3-isobutylxanthine co-treated with Rosiglitazone] results in increased susceptibility to bisphenol A] which results in decreased expression of CCDC30 mRNA (PMID 35504463)
- [[the compound co-treated with Pantothenic Acid co-treated with INS protein co-treated with Dexamethasone co-treated with 1-Methyl-3-isobutylxanthine co-treated with Rosiglitazone] results in increased susceptibility to bisphenol A] which results in increased expression of CCDC8 mRNA (PMID 35504463)
- [[the compound co-treated with Pantothenic Acid co-treated with INS protein co-treated with Dexamethasone co-treated with 1-Methyl-3-isobutylxanthine co-treated with Rosiglitazone] results in increased susceptibility to bisphenol A] which results in decreased expression of CCDC80 mRNA (PMID 35504463)
- [[the compound co-treated with Pantothenic Acid co-treated with INS protein co-treated with Dexamethasone co-treated with 1-Methyl-3-isobutylxanthine co-treated with Rosiglitazone] results in increased susceptibility to bisphenol A] which results in decreased expression of CCDC88C mRNA (PMID 35504463)
- [[the compound co-treated with Pantothenic Acid co-treated with INS protein co-treated with Dexamethasone co-treated with 1-Methyl-3-isobutylxanthine co-treated with Rosiglitazone] results in increased susceptibility to bisphenol A] which results in decreased expression of CD14 mRNA (PMID 35504463)
- [[the compound co-treated with Pantothenic Acid co-treated with INS protein co-treated with Dexamethasone co-treated with 1-Methyl-3-isobutylxanthine co-treated with Rosiglitazone] results in increased susceptibility to bisphenol A] which results in decreased expression of CD37 mRNA (PMID 35504463)
- [[the compound co-treated with Pantothenic Acid co-treated with INS protein co-treated with Dexamethasone co-treated with 1-Methyl-3-isobutylxanthine co-treated with Rosiglitazone] results in increased susceptibility to bisphenol A] which results in decreased expression of CD53 mRNA (PMID 35504463)
- [[the compound co-treated with Pantothenic Acid co-treated with INS protein co-treated with Dexamethasone co-treated with 1-Methyl-3-isobutylxanthine co-treated with Rosiglitazone] results in increased susceptibility to bisphenol A] which results in decreased expression of CD68 mRNA (PMID 35504463)
- [[the compound co-treated with Pantothenic Acid co-treated with INS protein co-treated with Dexamethasone co-treated with 1-Methyl-3-isobutylxanthine co-treated with Rosiglitazone] results in increased susceptibility to bisphenol A] which results in decreased expression of CDC42BPA mRNA (PMID 35504463)
- [[the compound co-treated with Pantothenic Acid co-treated with INS protein co-treated with Dexamethasone co-treated with 1-Methyl-3-isobutylxanthine co-treated with Rosiglitazone] results in increased susceptibility to bisphenol A] which results in decreased expression of CDH16 mRNA (PMID 35504463)
- [[the compound co-treated with Pantothenic Acid co-treated with INS protein co-treated with Dexamethasone co-treated with 1-Methyl-3-isobutylxanthine co-treated with Rosiglitazone] results in increased susceptibility to bisphenol A] which results in decreased expression of CDK6 mRNA (PMID 35504463)
- [[the compound co-treated with Pantothenic Acid co-treated with INS protein co-treated with Dexamethasone co-treated with 1-Methyl-3-isobutylxanthine co-treated with Rosiglitazone] results in increased susceptibility to bisphenol A] which results in decreased expression of CDKL2 mRNA (PMID 35504463)
- [[the compound co-treated with Pantothenic Acid co-treated with INS protein co-treated with Dexamethasone co-treated with 1-Methyl-3-isobutylxanthine co-treated with Rosiglitazone] results in increased susceptibility to bisphenol A] which results in decreased expression of CDKL5 mRNA (PMID 35504463)
- [[the compound co-treated with Pantothenic Acid co-treated with INS protein co-treated with Dexamethasone co-treated with 1-Methyl-3-isobutylxanthine co-treated with Rosiglitazone] results in increased susceptibility to bisphenol A] which results in decreased expression of CDYL2 mRNA (PMID 35504463)
- [[the compound co-treated with Pantothenic Acid co-treated with INS protein co-treated with Dexamethasone co-treated with 1-Methyl-3-isobutylxanthine co-treated with Rosiglitazone] results in increased susceptibility to bisphenol A] which results in decreased expression of CELSR2 mRNA (PMID 35504463)

Compound: Biotin (MeSH D001710)
